Pathway figure: The biology of myeloid-derived suppressor cells: The blessing and the curse of morphological and functional heterogeneity
Paper: The biology of myeloid-derived suppressor cells: The blessing and the curse of morphological and functional heterogeneity. Je-In Youn, et al. Eur J Immunol. ;40(11):2969-2975. PMC3277452, F1

Caption: Blue dashed lines denote myeloid cell differentiation under physiologic conditions. Black solid line shows proposed development of MDSC in tumor-bearing host. HSC – hematopoietic stem cells, CMOP – common myeloid progenitor, MΦ – macrophages, DC –dendritic cells, T – T cells. See detailed explanation in the text.
